Organism: Homo sapiens

Complexes listed under this subunit:
1. [this subunit] x3 [PDB; PDB:6krz]
2. ADR_complex: ADIPOR2, [this subunit] [CellPhoneDB]

Subunit: ADIPOR1